# SSK2

Organism: Saccharomyces cerevisiae
Source: iPTMnet
Note: the organism is that of the substrates

Substrates (phosphorylation sites) (3):
- FPR3 (peptidylprolyl isomerase FPR3): T89 (PhosphoGRID); PMID 19779198, 21177495
- SLA2 (Sla2p): T290 (PhosphoGRID); PMID 17563356, 19779198, 21177495
- SPN1 (transcription factor SPN1): S89 (PhosphoGRID); PMID 17287358, 17330950, 17563356, 18407956, 19779198, 19795423, 19823750, 20702584, 21177495
